Organism: Thermotoga sp. (strain RQ2)

Sub-pathway: (S)-dihydroorotate from bicarbonate
Step 1 of 3: Carbamoyl phosphate synthase large chain, gene carB (TRQ2_0380), UniProt B1L8T8, EC 6.3.4.16, 6.3.5.5
  hydrogencarbonate + L-glutamine + 2 ATP + H2O = carbamoyl phosphate + L-glutamate + 2 ADP + phosphate + 2 H(+) [RHEA:18633]
  hydrogencarbonate + NH4(+) + 2 ATP = carbamoyl phosphate + 2 ADP + phosphate + 2 H(+) [RHEA:18029]
  Cofactors: Mg(2+), Mn(2+)
  Function: Large subunit of the glutamine-dependent carbamoyl phosphate synthetase (CPSase). CPSase catalyzes the formation of carbamoyl phosphate from the ammonia moiety of glutamine, carbonate, and phosphate donated by ATP, constituting the first step of 2 biosynthetic pathways, one leading to arginine and/or urea and the other to pyrimidine nucleotides. The large subunit (synthetase) binds the substrates ammonia (free or transferred from glutamine from the small subunit), hydrogencarbonate and ATP and carries out an ATP-coupled ligase reaction, activating hydrogencarbonate by forming carboxy phosphate which reacts with ammonia to form carbamoyl phosphate.
  Evidence for the pathway: by sequence model

Sub-pathway: UMP from orotate
Step 1 of 2: Orotate phosphoribosyltransferase, gene pyrE (TRQ2_0602), UniProt B1L9F7, EC 2.4.2.10
  orotidine 5'-phosphate + diphosphate = orotate + 5-phospho-alpha-D-ribose 1-diphosphate [RHEA:10380]
  Cofactors: Mg(2+)
  Function: Catalyzes the transfer of a ribosyl phosphate group from 5-phosphoribose 1-diphosphate to orotate, leading to the formation of orotidine monophosphate (OMP).
  Evidence for the pathway: by sequence model

Pathway: UMP biosynthesis via de novo pathway (pyrimidine metabolism) in Thermotoga sp. (strain RQ2).
